MNXR198445: reaction in the MetaNetX namespace

Reaction: maleylacetate + H(+) + chloride = 5-chloro-3-oxoadipate
Mass and charge balanced.

The same reaction in each source database:
- MetaCyc RXN-18362: 5-chloro-3-oxoadipate => 2-maleylacetate + chloride + H+
